Pathway figure: Model illustrating the intracellular signaling pathway leading to cell proliferation and survival in response to NRG-1B treatment
Paper: Neuregulin-1β induces proliferation, survival and paracrine signaling in normal human cardiac ventricular fibroblasts. Annet Kirabo, et al. J Mol Cell Cardiol. ;105:59-69. PMC5715731, Fig. 9
Automatic matches of the figure's words to Homo sapiens gene names (unchecked): ERBB2, ERBB3, BDNF, GSK3B

Caption: Model illustrating the intracellular signaling pathway leading to cell proliferation and survival in response to NRG-1β treatment. NRG-1β induces phosphorylation of the kinase-dead ErbB3 receptor, which leads to recruitment and phosphorylation of the kinase active ErbB2 receptor. This leads to activation of phosphoinositide-3 kinase (PI3K) with subsequent phosphorylation of protein kinase B (AKT) at serine (S)473 and threonine (T)308. AKT phosphorylates and inactivates GSK-3β, which participates in multiple signaling pathways, per the literature (paper icon).
